# palmitaldehyde:NAD+ oxidoreductase
KEGG reaction R01704

## Equation
Hexadecanal + NAD+ + H2O <=> Hexadecanoic acid + NADH + H+

## Compounds
H2O (C00001, H2O)
NAD+ (C00003, C21H28N7O14P2)
NADH (C00004, C21H29N7O14P2)
H+ (C00080, H)
Hexadecanoic acid (C00249, C16H32O2)
Hexadecanal (C00517, C16H32O)

## Substrate-product pairs
NAD+ / NADH (RC00001)
Hexadecanoic acid / Hexadecanal (RC00080)

## Pathways
Fatty acid degradation (map00071)

## Enzymes
long-chain-aldehyde dehydrogenase (EC 1.2.1.48)

## Cross-references
RHEA: 33742
